Reaction: azide anion [side 1] = azide anion [side 2]
Mass and charge balanced. Transport between compartments.
Compounds:
- azide anion (MNXM727001; chebi:40910), N3, charge -1, SMILES [N-]=[N+]=[N-]

The same reaction in each source database:
- ModelSEED: Azide [inside] = Azide [outside]

Names: TrnRxn_cpd21174

Source identifiers: ModelSEED rxn39141
MetaNetX MNXR182748
